Automatic matches of the figure's words to Homo sapiens gene names (unchecked): TG, PC, BIK

Caption: The hepatic metabolic pathway network based on the KEGG database during the sexual maturation of female rainbow trout. Red and blue represent hepatic metabolites that statistically significantly increased and decreased, respectively.
Paper: UPLC-QTOF/MS Metabolomics and Biochemical Assays Reveal Changes in Hepatic Nutrition and Energy Metabolism during Sexual Maturation in Female Rainbow Trout (Oncorhynchus mykiss). Lu Ding, et al. Biology (Basel). 2022 Nov;11(11):1679. PMC9687450, F5
Pathway figure: UPLC-QTOF/MS Metabolomics and Biochemical Assays Reveal Changes in Hepatic Nutrition and Energy Metabolism during Sexual Maturation in Female Rainbow Trout (Oncorhynchus mykiss)
